EC 2.3.1.26: sterol O-acyltransferase (BRENDA) (part 12 of 13)
Reaction: acyl-CoA + cholesterol = CoA + cholesterol ester

Temperature optimum:
- 30 °C (assay at); Sus scrofa [Doolittle 1982a]
- 30-37 °C (assay at); Cricetulus griseus, Cavia porcellus, Mus musculus, Homo sapiens, Rattus norvegicus, Sus scrofa, Oryctolagus cuniculus, Platyrrhini, Columba sp. [Chang 1983]
- 33 °C (assay at, the reaction rate is not significantly different from that at 37°C); Alligator mississippiensis [Vajda 1999]
- 37 °C (ACAT activity assay); Homo sapiens [Ikenoya 2007]
- 37 °C (activity assay); Homo sapiens, Cricetulus griseus, Rattus norvegicus, Oryctolagus cuniculus [Park 2007, Ohshiro 2007, Terasaka 2007, Pramfalk 2007, Lee 2008, Choi 2007, Takahashi 2008, Rho 2007]
- 37 °C (assay at); Rattus norvegicus, Homo sapiens, Sus scrofa, Helicoverpa zea, Gallus gallus, Oryctolagus cuniculus, Mus musculus, Saccharomyces cerevisiae, Alligator mississippiensis, Platyrrhini [Sgoutas 1970, Billheimer 1985, Tavani 1982, Helgerud 1981, Erickson 1980, Balasubramaniam 1978, Marco 1986, Brecher 1980, Cheng 1995, Uelmen 1995, Yu 1996, Kerkhoff 1997, Matsuda 1998, Vajda 1999, Lee 2000, Ohta 2010, Rogers 2012, He 2015]
- 37 °C (microsomal ACAT assay); Chlorocebus aethiops, Chlorocebus sabaeus [Das 2008a, Das 2008b]

Thermal stability:
- enzyme activity expressed in Sf9 insect cells exhibits heat stability comparable of that of human enzyme, its heat stability is significantly greater than that of hamster enzyme; Homo sapiens [Cheng 1995]
- the enzyme activity in Chinese hamster cells is more thermolabile than the enzyme activity in human cells; Homo sapiens [Chang 1993]
- 100 °C (liver enzyme, 10 min, activity destroyed); Homo sapiens [Chang 1983]
- 50 °C (apparent t1/2 of activity loss: approximately 12 min for HisACAT1 and 20 min for the mutant HisACAT1/1-65, for the mutant HisACAT1/P64 the heat inactivation curve falls between the curves for HisACAT1 and HisACAT/1-65 and its shape seems to be biphasic); Homo sapiens [Yu 2002]
- 80 °C (10 min, complete loss of activity); Rattus norvegicus [Erickson 1980]

Storage:
- -40°C, stable for several weeks; Gallus gallus [Marco 1986]
- -70°C, biopsies, potassium phosphate buffer, stable for at least 3 years; Homo sapiens [Helgerud 1981]
- -70°C, liver microsomal enzyme, stable for several months; Rattus norvegicus, Sus scrofa, Platyrrhini [Chang 1983]
- -70°C, microsomal preparations, stable for up to 1.5 years; Homo sapiens [Helgerud 1981]
- -80°C, stable for several weeks; Rattus norvegicus, Saccharomyces cerevisiae, Helicoverpa zea [Billheimer 1985]
- 4°C, Tris buffer, 1 mM EDTA, pH 7.7, 6.0 mg/ml protein, 5.0 mg/ml cholate, 5.5 mg/ml deoxycholate, 0.5 M potassium chloride, solubilized enzyme, stable for at least 18 h; Sus scrofa [Doolittle 1982a]
- frozen, stable for up to 2 weeks; Rattus norvegicus [Erickson 1980]
- ovary, labile to freezing; Rattus norvegicus [Billheimer 1985]

Organic solvents:
- the use of organic solvents or strong detergents for the suspension of cholesterol must be avoided because of their affect on the enzyme; Rattus norvegicus [Billheimer 1985, Erickson 1980]

Cloning:
- a recombinant baculovirus transfer vector is constructed by subcloning of human ACAT-1 cDNA into pFASTBacHis; Homo sapiens [Terasaka 2007]
- a recombinant baculovirus transfer vector is constructed by subcloning of human ACAT-2 cDNA into pFASTBacHis; Homo sapiens [Terasaka 2007]
- a stable cell line expressing hACAT-1 from AC-29 cells is established; Homo sapiens [An 2007]
- a stable cell line expressing hACAT-2 from AC-29 cells is established; Homo sapiens [An 2007]
- all constructs, full-length, chimeras and mutants are cloned into the pCDNA3 vector, AC29 cells are transfected; Chlorocebus aethiops [Das 2008a]
- cDNA cloned; Cricetulus griseus, Oryctolagus cuniculus [Chang 1997]
- CHO cells stably overexpressing human ACAT-1 are used; Homo sapiens [Ikenoya 2007]
- CHO cells stably overexpressing human ACAT-2 are used; Homo sapiens [Ikenoya 2007]
- expressed as a His-tagged fusion protein in Escherichia coli; Homo sapiens [Rogers 2012]
- expression in AC29 cells; Platyrrhini [Lee 2000]
- expression in CHO cell; Homo sapiens, Chlorocebus aethiops [Ohshiro 2017]
- expression in CHO cells; Homo sapiens, Chlorocebus aethiops [Ohshiro 2018]
- expression in enzyme-deficient mutant chinese hamster ovary cells; Homo sapiens, Mus musculus [Chang 1993, Becker 1994, Uelmen 1995, Chang 1997]
- expression in human embryonic kidney A293 cells and expression in Chinese hamster ovary cells; Rattus norvegicus [Matsuda 1998]
- expression in insect SF9 cells; Homo sapiens [Cheng 1995, Chang 1997]
- expression in sat1 sat2 mutant cells of Saccharomyces cerevisiae; Homo sapiens [Yu 1996]
- expression in Xenopus oocytes; Mus musculus [Green 1996, Chang 1997]
- expression of ACAT1 in infected insect High Five cells; Homo sapiens [Lu 2002]
- expression of an antisense cDNA in HepG2 cells; Homo sapiens [Becker 1994]
- expression of isoforms ACAT1 and ACAT2 in CHO cell; Chlorocebus aethiops [Sakai 2008]
- expression of isoforms ACAT1 and ACAT2 in CHO cells; Chlorocebus aethiops [Ohshiro 2008]
- expression of isoforms ACT1 and ACAT2 in CHO cell; Chlorocebus aethiops [Ohshiro 2009]
- gene ACAT1, human Acat1 is located in two different chromosomes, chromosomes 1 and 7, with each site containing a distinct promoter: chromosome 1 contains exons 1-16, and chromosome 7 contains the optional long exon Xa, recombinant expression, functional complementation of a Chinese hamster ovary cell mutant lacking ACAT activity, the majority of ACAT1 mRNAs is transcribed from exons 1-16; Homo sapiens [Rogers 2015]
- gene ACAT1, in mouse the Acat1 gene is located solely on chromosome 1 and contains 17 exons; Mus musculus [Rogers 2015]
- gene ACAT2, genotying, sequence comparison and phylogenetic analysis, two human ACAT2 gene polymorphisms have significant effects on 41A-G (Glu14Gly, rs9658625) and 734C-T (Thr254Ile, rs2272296), on plasma lipid levels and coronary artery disease susceptibility, recombinant expression of wild-tpe and mutant enzymes in ACAT-deficient AC-29 cells; Homo sapiens [He 2015]
- gene ACAT2, human gene Acat2 is located in chromosome 12; Homo sapiens [Rogers 2015]
- gene Soat1, quantitative real-time PCR expression analysis; Mus musculus [Toledo 2013]
- into the PCDNA3 vector; Chlorocebus aethiops, Chlorocebus sabaeus [Das 2008b]
- mutants generated by baculovirus expression technology; Homo sapiens [An 2006]
- presence of two gene products: ACAT1 and ACAT2, the gene product ACAT2 cloned from an African green monkey liver cDNA library. Transfection of the cloned ACAT2 cDNA into two different mammalian cell types; Platyrrhini [Anderson 1998]
- production of glutathione S-transferase-ACAT1 fusion proteins, expression of fusion proteins in Escherichia coli and expression of various recombinant HisACAT1s in infected H5 cells; Homo sapiens [Yu 2002]
- recombinant hACAT1 (HisACAT1/Flag) is expressed in HEK293 cells; Homo sapiens [Chang 2010]
- recombinant hACAT1 expressed in CHO cells; Homo sapiens [Guo 2005]
- sequence analysis and human cDNA clones indicate homology to liver carboxylesterase; Homo sapiens [Becker 1994]
- the baculovirus system is used; Homo sapiens [Park 2007]
- two genes, SAT1 and SAT2 encode isozymes of the enzyme; Saccharomyces cerevisiae [Yu 1996]
- using the baculovirus system; Homo sapiens [Lee 2008]

Purification:
- based on solubilization in CHAPS, preparative free-flow isotachophoresis, and further separation of the protein showing enzyme activity by preparative free-flow IEF, followed by removal of nonglycosylated proteins by ConA-affinity chromatography and preparative SDS-PAGE; Sus scrofa [Becker 1994]
- liver microsomes are prepared; Rattus norvegicus [Rho 2007]
- microsomal fractions are prepared; Homo sapiens, Rattus norvegicus [Terasaka 2007]
- microsomal fractions of CHO cells are prepared; Homo sapiens [Ikenoya 2007]
- microsomal fractions of Hi5 cells containing baculovirally expressed hACAT-1 are prepared and used as the source for the enzyme; Homo sapiens [Park 2007]
- microsomal fractions of Hi5 cells containing baculovirally expressed hACAT-1 are used as sources of the enzyme; Homo sapiens [Lee 2008]
- microsomal fractions of Hi5 cells containing baculovirally expressed hACAT-2 are prepared and used as the source for the enzyme; Homo sapiens [Park 2007]
- microsomal fractions of Hi5 cells containing baculovirally expressed hACAT-2 are used as sources of the enzyme; Homo sapiens [Lee 2008]
- microsomes are prepared; Cricetulus griseus, Rattus norvegicus, Homo sapiens, Oryctolagus cuniculus [Ohshiro 2007, Pramfalk 2007, Takahashi 2008]
- microsomes from AC29 cells are prepared; Chlorocebus aethiops, Chlorocebus sabaeus [Das 2008a, Das 2008b]
- microsomes prepared from monocyte-derived macrophagesare are used as an enzyme source; Homo sapiens [Fujiwara 2007]
- of the glutathione S-transferase-ACAT1 peptide fusion protein using chromatography on glutathione-Sepharose 4B column and of various recombinant HisACAT1s expressed in infected H5 cells using a Talon Superflow resin; Homo sapiens [Yu 2002]
- of the recombinant enzyme using solubilization with CHAPS und KCl, chromatography on cobalt column and chromatography on monoclonal antibody affinity column; Homo sapiens [Lu 2002]
- partial, using ammonium acetate fractionation and Sepharose 4B column chromatography; Sus scrofa [Chang 1983, Doolittle 1982a]
- recombinant 50-kDa human ACAT1 to homogeneity with full retention in enzymatic activity; Homo sapiens [Rogers 2015]
- when solubilized in the detergent CHAPS, ACAT1 can be purified to homogeneity with full enzyme activity and behaves as a homotetrameric protein. Treating ACAT1 with non-ionic detergent, Triton X-100 or octyl glucoside, leads to a two-fold monomer without any enzymatic activity. Detergent exchange of Triton X-100 with CHAPS restores ACAT1 to a two-fold dimer but fails to restore its enzymatic activity; Homo sapiens [Neumann 2019]

Renaturation:
- reconstitution with liposomes; Sus scrofa [Becker 1994]
- solubilization of enzyme activity by deoxycholate, reconstitution of the solubilized activity into liposome of known cholesterol and phospholipid content by employing a cholate dialysis procedure; Cricetulus griseus, Sus scrofa [Chang 1983, Doolittle 1982a, Doolittle 1982b, Chang 1997]
- solubilization of enzyme activity from Ehrlich ascites cells, the solubilized activity can be reconstituted as a liposome complex after the detergent is removed; Mus musculus [Chang 1983, Kaduce 1978]
- solubilization of the cell extracts with deoxycholate followed by dilution into preformed liposomes; Cricetulus griseus, Homo sapiens [Cadigan 1988, Cheng 1995]
- the enzyme must be reconstituted into an artificial membrane for optimal activity; Rattus norvegicus [Billheimer 1985]

Application:
- analysis (use of inhibitor K-604, selective for isoform ACAT-1, to measure the individual enzymatic activities of isoforms ACAT-1 and ACAT-2 in semniferous tubule); Mus musculus [Chen 2009]
- drug development (regulation of ACAT1 activities in hepatic stellate cells can be a target for treatment of liver fibrosis); Homo sapiens, Mus musculus [Tomita 2014]
- drug development (selective inhibitors of the cholesterol esterifying enzyme sterol-O acyltransferase 2 (SOAT2) hold great promise as effective atherosclerotic cardiovascular disease therapeutics); Mus musculus [Warrier 2016]
- drug development (the enzyme is a potential target for treating hypercholesterolemia); Homo sapiens [He 2015]
- drug development (the enzyme is regarded as a potential therapeutic target for cardiovascular diseases); Homo sapiens [Zhan 2015]
- medicine (ACAT is a key enzyme in controlling cholesterol metabolism and represents a promising target for the development of therapeutic agents and inhibitors to control hypercholesterolemia, atherosclerosis and Alzheimer's disease); Mammalia [Benfatti 2007]
- medicine (a panel of ovarian cancer cell lines (OC-314, SKOV-3 and IGROV-1) displays significant increase in the expression of ACAT1 and cholesterol ester levels compared to primary ovarian epithelial cells. ACAT1 knockdown ovarian cancer cell lines show significant suppression of cell proliferation, migration and invasion compared to their respective controls. ACAT-1 inhibition enhances apoptosis with a concurrent increase in caspases 3/7 activity and decreased mitochondrial membrane potential, and ACAT1-inhibited ovarian cancer cell lines display enhanced chemosensitivity to cisplatin treatment); Homo sapiens [Ayyagari 2020]
- medicine (an anti-oxidative ACAT inhibitor or the combination of an antioxidant and an ACAT inhibitor protects foam cells from oxidative stress and effectively reduces cholesterol levels, which would be a promising approach in anti-atherosclerotic therapy); Homo sapiens [Miike 2008]
- medicine (elevated ACAT2expression may serve as a new biomarker for certain forms of hepatocellular carcinoma); Homo sapiens [Song 2006]
- medicine (feeding a diet suplemented with linoleic acid, conjugated linoleic acid, alpha-linolenic acid or conjugated linolenic acid results in decrease in plasma cholesterol, with conjugated linoleic acid being the most effective. Diets have no effect on sterol regulatory element binding protein-2, liver X receptor, 3-hydroxy-3-methylglutary-CoA reductase, LDL receptor, and cholesterol-7-hydroxylase. The four octadecaenoic acids increase the excretion of fecal neutral sterols with conjugated linoleic acid being most effective followed by alphga-linolenic acid, linoleic acid and conjugated linolenic acid. Dietary conjugated linoleic acid is associated with the least intestinal acyl coenzyme A: cholesterol acyltransferase activity followed by alpha-linolenic acid, linoleic acid and conjugated linolenic acid in a decreasing trend); Mesocricetus auratus [Lam 2008]
- medicine (for both isoform ACTA1 and ACAT2, overexpression in rat hepatoma McA-RH7777 cells results in increased synthesis, cellular accumulation, and secretion of cholesteryl esters. This leads to decreased intracellular degradation and increased secretion of very low density liporotein apoB. Overexpression of ACAT2 has significantly greater impact upon assembly and secretion of very low density liporotein from liver cells than that of ACAT1); Homo sapiens [Liang 2004]
- medicine (hepatic ACAT2 plays a critical role in driving the production of atherogenic lipoproteins, and therapeutic interventions, such as the ACAT2-specific antisense oligonucleotide used here, which reduce acyltransferase 2 (ACAT2) function in the liver without affecting ACAT1, may provide clinical benefit for cardiovascular disease prevention); Mus musculus [Bell 2006]
- medicine (identified as a major target for inhibition, based on the hypothesis that enzyme inhibitors may have a direct antiatherosclerotic effect within the arterial wall and a direct effect in blocking cholesterol absorption in the small intestine, and in reducing very-low-density lipoprotein secretion in the hepatocytes); Homo sapiens [Chang 1997]
- medicine (inbred strains with high/low response in low-density lipoprotein cholesterol to dietary cholesterol and fat, resp. High responding animals have significantly higher percent cholesterol absorption, hepatic free and esterified cholesterol, and hepatic enzyme activity than low responding animals on high cholesterol and high fat diet. Hepatic enzyme activity, but not the intestinal activity is associated with hepatic cholesterol concentration and percent cholesterol absorption); Monodelphis domestica [Kushwaha 2004]
- medicine (statin treatment reduces ACAT2 activity in human liver and this effect, in combination with a reduced ApoE expression, may contribute to the favorable lowering of VLDL cholesterol seen in addition to the LDL lowering during statin treatment); Homo sapiens [Parini 2008]
- medicine (systemic ACAT inhibition reduces circulating tumor necrosis factor-alpha levels in hypercholesterolemic subjects and improves resistance-vessel endothelial function, with small effects on circulating cholesterol. This may be a novel therapeutic strategy to target vascular inflammation and endothelial dysfunction in atherosclerosis); Homo sapiens [Kharbanda 2005]
- medicine (the results suggest that the ACAT inhibitor VULM 1457 is a prospective hypolipidemic and anti-atherogenic drug which treats diabetes); Mesocricetus auratus [Vojtassakova 2007]
- medicine (the results suggest that this novel hypolipidaemic agent exert antiarrhythmic and infarct size-limiting effects in the diabetic-hypercholesterolaemic rat heart); Rattus norvegicus [Adameova 2007]
- medicine (the study provides evidence that purified esculeogenin A significantly suppresses the activity of ACAT protein and leads to reduction of atherogenesis); Mus musculus, Homo sapiens [Fujiwara 2007]
- medicine (treatment of 63 patients with metastatic adrenocortical carcinoma with oral nevanimibe at doses ranging from 1.6 mg/kg/day to 158.5 mg/kg/day. No patients experienced a complete or partial response. 13 of 48 (27%) patients who underwent imaging at 2 months had stable disease, and 4 of these had stable disease for more than 4 months); Homo sapiens [Smith 2020]
- nutrition (feeding a diet suplemented with linoleic acid, conjugated linoleic acid, alpha-linolenic acid or conjugated linolenic acid results in decrease in plasma cholesterol, with conjugated linoleic acid being the most effective. Diets have no effect on sterol regulatory element binding protein-2, liver X receptor, 3-hydroxy-3-methylglutary-CoA reductase, LDL receptor, and cholesterol-7-hydroxylase. The four octadecaenoic acids increase the excretion of fecal neutral sterols with conjugated linoleic acid being most effective followed by alphga-linolenic acid, linoleic acid and conjugated linolenic acid. Dietary conjugated linoleic acid is associated with the least intestinal acyl coenzyme A: cholesterol acyltransferase activity followed by alpha-linolenic acid, linoleic acid and conjugated linolenic acid in a decreasing trend); Mesocricetus auratus [Lam 2008]
- nutrition (increase in enzyme activity in animals fed with palmitic acid. No difference in hepatic enzyme activity in animals fed with oleic acid or linoleic acid); Mesocricetus auratus [Lee 2004]
- pharmacology (ACAT-1 and ACAT-2 selective inhibitors may prove to have clinical benefit to reduce atherosclerosis via directly reducing the size of the lipid-rich core in the atherosclerotic plaques or the absorption of cholesterol in intestine, respectively); Homo sapiens [An 2007]
- pharmacology (K-604, a potent and selective inhibitor of ACAT-1, suppresses the development of atherosclerosis in an animal model without affecting plasma cholesterol levels, providing direct evidence that pharmacological inhibition of ACAT-1 in the arterial walls leads to suppression of atherosclerosis); Homo sapiens [Ikenoya 2007]
- pharmacology (the data suggest that antiatherosclerotic activity of licorice in hypercholesterolemic patients might be related with its ACAT inhibitory effects); Homo sapiens, Rattus norvegicus [Choi 2007]

References:
[Sgoutas 1970] Sgoutas, D.S. Effect of geometry and position of ethylenic bond upon acyl coenzyme A: cholesterol-O-acyltransferase (1970), Biochemistry, 9, 1826-1833.
[Billheimer 1985] Billheimer, J.T. Cholesterol acyltransferase (1985), Methods Enzymol., 111, 286-293.
[Chang 1983] Chang, T.Y.; Doolittle, G.M. Acyl coenzyme A:cholesterol O-acyltransferase (1983), The Enzymes, 3rd Ed. (Boyer, P. D. , ed. ), 16, 523-539.
[Tavani 1982] Tavani, D.M.; Nes, W.R.; Billheimer, J.T. The sterol substrate specificity of acyl CoA:cholesterol acyltransferase from rat liver (1982), J. Lipid Res., 23, 774-781.
[Doolittle 1982a] Doolittle, G.M.; Chang, T.Y. Solubilization, partial purification, and reconstitution in phosphatidylcholine-cholesterol liposomes of acyl-CoA:cholesterol acyltransferase (1982), Biochemistry, 21, 674-679.
[Helgerud 1981] Helgerud, P.; Saarem, K.; Norum, K.R. Acyl-CoA:cholesterol acyltransferase in human small intestine: its activity and some properties of the enzymic reaction (1981), J. Lipid Res., 22, 271-277.
[Erickson 1980] Erickson, S.K.; Shrewsbury, M.A.; Brooks, C.; Meyer, D.J. Rat liver acyl-coenzyme A:cholesterol acyltransferase: its regulation in vivo and some of its properties in vitro (1980), J. Lipid Res., 21, 930-941.
[Balasubramaniam 1978] Balasubramaniam, S.; Venkatesan, S.; Mitropoulos, K.A.; Peters, T.J. The submicrosomal localization of acyl-coenzyme A-cholesterol acyltransferase and its substrate, and of cholesteryl esters in rat liver (1978), Biochem. J., 174, 863-872.
[Marco 1986] Marco, C.; Morillas, L.G.; Garcia-Peregrin, E. Acyl coenzyme A:cholesterol acyltransferase in neonatal chick brain (1986), Biochim. Biophys. Acta, 875, 599-604.
[Brecher 1980] Brecher, P.; Chan, C.T. Properties of acyl-CoA:cholesterol O-acyltransferase in aortic microsomes from atherosclerotic rabbits (1980), Biochim. Biophys. Acta, 617, 458-471.
[Doolittle 1982b] Doolittle, G.M.; Chang, T.Y. Acyl-CoA:cholesterol acyltransferase in Chinese hamster ovary cells. Enzyme activity determined after reconstitution in phospholipid/cholesterol liposomes (1982), Biochim. Biophys. Acta, 713, 529-537.
[Kaduce 1978] Kaduce, T.L.; Schmidt, R.W.; Spector, A.A. Acylcoenzyme A:cholesterol acyltransferase activity: solubilization and reconstitution in liposomes (1978), Biochem. Biophys. Res. Commun., 81, 462-468.
[Cadigan 1988] Cadigan, K.M.; Chang, T.Y. A simple method for reconstitution of CHO cell and human fibroblast acyl coenzyme A:cholesterol acyltransferase activity into liposomes (1988), J. Lipid Res., 29, 1683-1692.
[Chang 1993] Chang, C.C.Y.; Huh, J.Y.; Cadigan, K.M.; Chang, T.Y. Molecular cloning and functional expression of human acyl-coenzyme A:cholesterol acyltransferase cDNA in mutant Chinese hamster ovary cells (1993), J. Biol. Chem., 268, 20747-20755.
[Becker 1994] Becker, A.; Böttcher, A.; Lackner, K.J.; Fehringer, P.; Notka, F.; Aslanidis, C.; Schmitz, G. Purification, cloning, and expression of a human enzyme with acyl coenzyme A:cholesterol acyltransferase activity, which is identical to liver carboxylesterase (1994), Arterioscler. Thromb., 14, 1346-1355.
[Cheng 1995] Cheng, D.; Chang C.C.Y.; Qu, X.; Chang, T. Activation of acyl-coenzyme A:cholesterol acyltransferase by cholesterol or by oxysterol in a cell-free system (1995), J. Biol. Chem., 270, 685-695.
[Uelmen 1995] Uelmen, P.J.; Oka, K.; Sullivan, M.; Chang, C.C.Y.; Chang, T.Y.; Chan, L. Tissue-specific expression and cholesterol regulation of acylcoenzyme A:cholesterol acyltransferase (ACAT) in mice (1995), J. Biol. Chem., 270, 26192-26201.
[Green 1996] Green, S.; Steinberg, D.; Quehenberger, O. Cloning and expression in Xenopus Oocytes of a mouse homologue of the human acylcoenzyme A:cholesterol acyltransferase and its potential role in metabolism of oxidized LDL (1996), Biochem. Biophys. Res. Commun., 218, 924-929.
[Yu 1996] Yu, C.; Kennedy, N.J.; Chang, C.C.Y.; Rothblatt, J.A. Molecular cloning and characterization of two isoforms of Saccharomyces cerevisiae acyl-CoA:sterol acyltransferase (1996), J. Biol. Chem., 271, 24157-24163.
[Kerkhoff 1997] Kerkhoff, C.; Beuck, M.; Threige-Rasmussen, J.; Spener, F.; Knudsen, J.; Schmitz, G. Acyl-CoA binding protein (ACBP) regulates acyl-CoA:cholesterol acyltransferase (ACAT) in human mononuclear phagocytes (1997), Biochim. Biophys. Acta, 1346, 163-172.
[Chang 1997] Chang, T.Y.; Chang, C.C.Y.; Cheng, D. Acyl-coenzyme A:cholesterol acyltransferase (1997), Annu. Rev. Biochem., 66, 613-638.
[Matsuda 1998] Matsuda, H.; Hakamata, H.; Kawasaki, T.; Sakashita, N.; Miyazaki, A.; Takahashi, K.; Shichiri, M.; Horiuchi, S. Molecular cloning, functional expression and tissue distribution of rat acyl-coenzyme A:cholesterol acyltransferase (1998), Biochim. Biophys. Acta, 1391, 193-203.
[Anderson 1998] Anderson, R.A.; Joyce, C.; Davis, M.; Reagan, J.W.; Clark, M.; Shelness, G.S.; Rudel, L.L. Identification of a form of acyl-CoA:cholesterol acyltransferase specific to liver and intestine in nonhuman primates (1998), J. Biol. Chem., 273, 26747-26754.
[Vajda 1999] Vajda, K.; Ferguson, M.W.J.; Shand, J.H.; Noble, R.C.; Speake, B.K. Activities of acyl-CoA:cholesterol acyltransferase and cholesteryl ester hydrolase in the yolk sac membrane of the alligator (Alligator mississippiensis) embryo (1999), Comp. Biochem. Physiol. B, 122, 301-307.
[Lee 2000] Lee, R.G.; Willingham, M.C.; Davis, M.A.; Skinner, K.A.; Rudel, L.L. Differential expression of ACAT1 and ACAT2 among cells within liver, intestine, kidney, and adrenal of nonhuman primates (2000), J. Lipid Res., 41, 1991-2001.
[Lu 2002] Lu, X.; Lin, S.; Chang, C.C.Y.; Chang, T. Mutant acyl-coenzyme A: cholesterol acyltransferase 1 devoid of cysteine residues remains catalytically active (2002), J. Biol. Chem., 277, 711-718.
[Yu 2002] Yu, C.; Zhang, Y.; Lu, X.; Chen, J.; Chang, C.C.Y.; Chang, T. Role of the N-terminal hydrophilic domain of acyl-coenzyme A:cholesterol acyltransferase 1 on the enzymes's quaternary structure and catalytic efficiency (2002), Biochemistry, 41, 3762-3769.
[Liang 2004] Liang, J.J.; Oelkers, P.; Guo, C.; Chu, P.C.; Dixon, J.L.; Ginsberg, H.N.; Sturley, S.L. Overexpression of human diacylglycerol acyltransferase 1, acyl-coa:cholesterol acyltransferase 1, or acyl-CoA:cholesterol acyltransferase 2 stimulates secretion of apolipoprotein B-containing lipoproteins in McA-RH7777 cells (2004), J. Biol. Chem., 279, 44938-44944.
[Lee 2004] Lee, J.Y.; Carr, T.P. Dietary fatty acids regulate acyl-CoA:cholesterol acyltransferase and cytosolic cholesteryl ester hydrolase in hamsters (2004), J. Nutr., 134, 3239-3244.
[Kushwaha 2004] Kushwaha, R.S.; Vandeberg, J.F.; Rodriguez, R.; Vandeberg, J.L. Cholesterol absorption and hepatic acyl-coenzyme A:cholesterol acyltransferase activity play major roles in lipemic response to dietary cholesterol and fat in laboratory opossums (2004), Metabolism, 53, 817-822.
[Bell 2006] Bell, T.A.; Brown, J.M.; Graham, M.J.; Lemonidis, K.M.; Crooke, R.M.; Rudel, L.L. Liver-specific inhibition of acyl-coenzyme A:cholesterol acyltransferase 2 with antisense oligonucleotides limits atherosclerosis development in apolipoprotein B100-only low-density lipoprotein receptor-/- mice (2006), Arterioscler. Thromb. Vasc. Biol., 26, 1814-1820.
[Song 2006] Song, B.L.; Wang, C.H.; Yao, X.M.; Yang, L.; Zhang, W.J.; Wang, Z.Z.; Zhao, X.N.; Yang, J.B.; Qi, W.; Yang, X.Y.; Inoue, K.; Lin, Z.X.; Zhang, H.Z.; Kodama, T.; Chang, C.C.; Liu, Y.K.; Chang, T.Y.; Li, B.L. Human acyl-CoA:cholesterol acyltransferase 2 gene expression in intestinal Caco-2 cells and in hepatocellular carcinoma (2006), Biochem. J., 394, 617-626.
[Guo 2005] Guo, Z.Y.; Chang, C.C.; Lu, X.; Chen, J.; Li, B.L.; Chang, T.Y. The disulfide linkage and the free sulfhydryl accessibility of acyl-coenzyme A:cholesterol acyltransferase 1 as studied by using mPEG5000-maleimide (2005), Biochemistry, 44, 6537-6546.
[Park 2007] Park, Y.D.; Lee, W.S.; An, S.; Jeong, T.S. Human acyl-CoA: cholesterol acyltransferase inhibitory activities of aliphatic acid amides from Zanthoxylum piperitum DC (2007), Biol. Pharm. Bull., 30, 205-207.
[Benfatti 2007] Benfatti, F.; Cardillo, G.; Gentilucci, L.; Tolomelli, A. Synthesis and biological evaluation of unprecedented classes of spiro-beta-lactams and azido-beta-lactams as acyl-CoA:cholesterol acyltransferase inhibitors (2007), Bioorg. Med. Chem. Lett., 17, 1946-1950.
[Kharbanda 2005] Kharbanda, R.K.; Wallace, S.; Walton, B.; Donald, A.; Cross, J.M.; Deanfield, J. Systemic Acyl-CoA:cholesterol acyltransferase inhibition reduces inflammation and improves vascular function in hypercholesterolemia (2005), Circulation, 111, 804-807.
[An 2006] An, S.; Cho, K.H.; Lee, W.S.; Lee, J.O.; Paik, Y.K.; Jeong, T.S. A critical role for the histidine residues in the catalytic function of acyl-CoA:cholesterol acyltransferase catalysis: evidence for catalytic difference between ACAT1 and ACAT2 (2006), FEBS Lett., 580, 2741-2749.
[Ohshiro 2007] Ohshiro, T.; Rudel, L.L.; Omura, S.; Tomoda, H. Selectivity of microbial acyl-CoA: cholesterol acyltransferase inhibitors toward isozymes (2007), J. Antibiot., 60, 43-51.
[Fujiwara 2007] Fujiwara, Y.; Kiyota, N.; Hori, M.; Matsushita, S.; Iijima, Y.; Aoki, K.; Shibata, D.; Takeya, M.; Ikeda, T.; Nohara, T.; Nagai, R. Esculeogenin A, a new tomato sapogenol, ameliorates hyperlipidemia and atherosclerosis in ApoE-deficient mice by inhibiting ACAT (2007), Arterioscler. Thromb. Vasc. Biol., 27, 2400-2406.
[Parini 2008] Parini, P.; Gustafsson, U.; Davis, M.A.; Larsson, L.; Einarsson, C.; Wilson, M.; Rudling, M.; Tomoda, H.; Omura, S.; Sahlin, S.; Angelin, B.; Rudel, L.L.; Eriksson, M. Cholesterol synthesis inhibition elicits an integrated molecular response in human livers including decreased ACAT2 (2008), Arterioscler. Thromb. Vasc. Biol., 28, 1200-1206.
[Terasaka 2007] Terasaka, N.; Miyazaki, A.; Kasanuki, N.; Ito, K.; Ubukata, N.; Koieyama, T.; Kitayama, K.; Tanimoto, T.; Maeda, N.; Inaba, T. ACAT inhibitor pactimibe sulfate (CS-505) reduces and stabilizes atherosclerotic lesions by cholesterol-lowering and direct effects in apolipoprotein E-deficient mice (2007), Atherosclerosis, 190, 239-247.
[Ikenoya 2007] Ikenoya, M.; Yoshinaka, Y.; Kobayashi, H.; Kawamine, K.; Shibuya, K.; Sato, F.; Sawanobori, K.; Watanabe, T.; Miyazaki, A. A selective ACAT-1 inhibitor, K-604, suppresses fatty streak lesions in fat-fed hamsters without affecting plasma cholesterol levels (2007), Atherosclerosis, 191, 290-297.
[Pramfalk 2007] Pramfalk, C.; Angelin, B.; Eriksson, M.; Parini, P. Cholesterol regulates ACAT2 gene expression and enzyme activity in human hepatoma cells (2007), Biochem. Biophys. Res. Commun., 364, 402-409.
[An 2007] An, S.; Park, Y.; Paik, Y.; Jeong, T.; Lee, W.S. Human ACAT inhibitory effects of shikonin derivatives from Lithospermum erythrorhizon (2007), Bioorg. Med. Chem. Lett., 17, 1112-1116.
[Lee 2008] Lee, J.H.; Ryu, Y.B.; Lee, B.W.; Kim, J.H.; Lee, W.S.; Park, Y.; Jeong, T.; Park, K.H. Human acyl-CoA:cholesterol acyltransferase (hACAT) inhibitory activities of triterpenoids from roots of Glycine max (L.) merr (2008), Bull. Korean Chem. Soc., 29, 615-619.
[Adameova 2007] Adameova, A.; Ravingerova, T.; Svec, P.; Faberova, V.; Kuzelova, M. The myocardial infarct size-limiting and antiarrhythmic effects of acyl-CoA:cholesterol acyltransferase inhibitor VULM 1457 protect the hearts of diabetic-hypercholesterolaemic rats against ischaemia/reperfusion injury both in vitro and in vivo (2007), Eur. J. Pharmacol., 576, 114-121.
[Vojtassakova 2007] Vojtassakova, E.; Synekova, M.; Tazka, D.; Matyas, S.; Hozova, R.; Sadlonova, I.; Svec, P. Effect of VULM 1457, an ACAT inhibitor, on serum lipid levels and on real time red blood cell flow in diabetic and non-diabetic hamsters fed high cholesterol-lipid diet (2007), Gen. Physiol. Biophys., 26, 254-259.
[Das 2008a] Das, A.; Davis, M.A.; Tomoda, H.; Omura, S.; Rudel, L.L. Identification of the interaction site within acyl-CoA:cholesterol acyltransferase 2 for the isoform-specific inhibitor pyripyropene A (2008), J. Biol. Chem., 283, 10453-10460.
[Choi 2007] Choi, J.H.; Rho, M.; Lee, S.W.; Kwon, O.E.; Park, H.R.; Kang, J.Y.; Lee, S.H.; Lee, H.S.; Bae, K.H.; Kim, Y.K. Glabrol, an acyl-coenzyme A: cholesterol acyltransferase inhibitor from licorice roots (2007), J. Ethnopharmacol., 110, 563-566.
[Das 2008b] Das, A.; Davis, M.A.; Rudel, L.L. Identification of putative active site residues of ACAT enzymes (2008), J. Lipid Res., 49, 1770-1781.
[Takahashi 2008] Takahashi, K.; Kasai, M.; Ohta, M.; Shoji, Y.; Kunishiro, K.; Kanda, M.; Kurahashi, K.; Shirahase, H. Novel indoline-based acyl-CoA:cholesterol acyltransferase inhibitor with antiperoxidative activity: improvement of physicochemical properties and biological activities by introduction of carboxylic acid (2008), J. Med. Chem., 51, 4823-4833.
[Miike 2008] Miike, T.; Shirahase, H.; Jino, H.; Kunishiro, K.; Kanda, M.; Kurahashi, K. Effects of an anti-oxidative ACAT inhibitor on apoptosis/necrosis and cholesterol accumulation under oxidative stress in THP-1 cell-derived foam cells (2008), Life Sci., 82, 79-84.
[Rho 2007] Rho, M.; Lee, S.W.; Park, H.R.; Choi, J.; Kang, J.Y.; Kim, K.; Lee, H.S.; Kim, Y.K. ACAT inhibition of alkamides identified in the fruits of Piper nigrum (2007), Phytochemistry, 68, 899-903.
[Lam 2008] Lam, C.; Chen, J.; Cao, Y.; Yang, L.; Wong, Y.; Yeung, S.; Yao, X.; Huang, Y.; Chen, Z. Conjugated and non-conjugated octadecaenoic acids affect differently intestinal acyl coenzyme A: Cholesterol acyltransferase activity (2008), Atherosclerosis, 198, 85-93.
[Ohshiro 2009] Ohshiro, T.; Matsuda, D.; Nagai, K.; Doi, T.; Sunazuka, T.; Takahashi, T.; Rudel, L.L.; Omura, S.; Tomoda, H. The selectivity of beauveriolide derivatives in inhibition toward the two isozymes of acyl-CoA: cholesterol acyltransferase (2009), Chem. Pharm. Bull., 57, 377-381.
[Ohshiro 2008] Ohshiro, T.; Ohte, S.; Matsuda, D.; Ohtawa, M.; Nagamitsu, T.; Sunazuka, T.; Harigaya, Y.; Rudel, L.L.; Omura, S.; Tomoda, H. Selectivity of pyripyropene derivatives in inhibition toward acyl-CoA:cholesterol acyltransferase 2 isozyme (2008), J. Antibiot., 61, 503-508.
[Sakai 2008] Sakai, K.; Ohte, S.; Ohshiro, T.; Matsuda, D.; Masuma, R.; Rudel, L.L.; Tomoda, H. Selective inhibition of acyl-CoA:cholesterol acyltransferase 2 isozyme by flavasperone and sterigmatocystin from Aspergillus species (2008), J. Antibiot., 61, 568-572.
[Chen 2009] Chen, L.; Lafond, J.; Pelletier, R.M. A novel technical approach for the measurement of individual ACAT-1 and ACAT-2 enzymatic activity in the testis (2009), Methods Mol. Biol., 550, 169-177.
[Chang 2010] Chang, C.C.; Miyazaki, A.; Dong, R.; Kheirollah, A.; Yu, C.; Geng, Y.; Higgs, H.N.; Chang, T.Y. Purification of recombinant acyl-coenzyme A:cholesterol acyltransferase 1 (ACAT1) from H293 cells and binding studies between the enzyme and substrates using difference intrinsic fluorescence spectroscopy (2010), Biochemistry, 49, 9957-9963.
[Ohta 2010] Ohta, M.; Takahashi, K.; Kasai, M.; Shoji, Y.; Kunishiro, K.; Miike, T.; Kanda, M.; Mukai, C.; Shirahase, H. Novel tetrahydroisoquinoline derivatives with inhibitory activities against acyl-CoA: cholesterol acyltransferase and lipid peroxidation (2010), Chem. Pharm. Bull., 58, 1066-1076.
[Rogers 2012] Rogers, M.A.; Liu, J.; Kushnir, M.M.; Bryleva, E.; Rockwood, A.L.; Meikle, A.W.; Shapiro, D.; Vaisman, B.L.; Remaley, A.T.; Chang, C.C.; Chang, T.Y. Cellular pregnenolone esterification by acyl-CoA:cholesterol acyltransferase (2012), J. Biol. Chem., 287, 17483-17492.
[He 2015] He, X.; Leow, K.Y.; Yang, H.; Heng, C.K. Functional characterization of two single nucleotide polymorphisms of acyl-coenzyme A:cholesterol acyltransferase 2 (2015), Gene, 566, 236-241.
[Tomita 2014] Tomita, K.; Teratani, T.; Suzuki, T.; Shimizu, M.; Sato, H.; Narimatsu, K.; Usui, S.; Furuhashi, H.; Kimura, A.; Nishiyama, K.; Maejima, T.; Okada, Y.; Kurihara, C.; Shimamura, K.; Ebinuma, H.; Saito, H.; Yokoyama, H.; Watanabe, C.; Komoto, S.; Nagao, S.; Sugiyama, K.; Aosasa, S.; Hatsuse, K.; Yamamoto, J.; Hibi, T.; Miura, S.; Hokari, R.; Kanai, T. Acyl-CoA:cholesterol acyltransferase 1 mediates liver fibrosis by regulating free cholesterol accumulation in hepatic stellate cells (2014), J. Hepatol., 61, 98-106.
[Rogers 2015] Rogers, M.A.; Liu, J.; Song, B.L.; Li, B.L.; Chang, C.C.; Chang, T.Y. Acyl-CoA:cholesterol acyltransferases (ACATs/SOATs): enzymes with multiple sterols as substrates and as activators (2015), J. Steroid Biochem. Mol. Biol., 151, 102-107.
[Warrier 2016] Warrier, M.; Zhang, J.; Bura, K.; Kelley, K.; Wilson, M.D.; Rudel, L.L.; Brown, J.M. Sterol O-acyltransferase 2-driven cholesterol esterification opposes liver X receptor-stimulated fecal neutral sterol loss (2016), Lipids, 51, 151-157.
[Toledo 2013] Toledo, J.D.; Garda, H.A.; Cabaleiro, L.V.; Cuellar, A.; Pellon-Maison, M.; Gonzalez-Baro, M.R.; Gonzalez, M.C. Apolipoprotein A-I Helsinki promotes intracellular acyl-CoA cholesterol acyltransferase (ACAT) protein accumulation (2013), Mol. Cell. Biochem., 377, 197-205.
[Zhan 2015] Zhan, Y.; Zhang, X.W.; Xiong, Y.; Li, B.L.; Nan, F.J. Design and synthesis of simple, yet potent and selective non-ring-A pyripyropene A-based inhibitors of acyl-coenzyme A: cholesterol acyltransferase 2 (ACAT2) (2015), Org. Biomol. Chem., 14, 747-751.
[Neumann 2019] Neumann, B.; Chang, C.C.Y.; Chang, T.Y. Triton X-100 or octyl glucoside inactivates acyl-CoA cholesterol acyltransferase 1 by dissociating it from a two-fold dimer to a two-fold monomer (2019), Arch. Biochem. Biophys., 671, 103-110 .
[Smith 2020] Smith, D.C.; Kroiss, M.; Kebebew, E.; Habra, M.A.; Chugh, R.; Schneider, B.J.; Fassnacht, M.; Jafarinasabian, P.; Ijzerman, M.M.; Lin, V.H.; Mohideen, P.; Naing, A. A phase 1 study of nevanimibe HCl, a novel adrenal-specific sterol O-acyltransferase 1 (SOAT1) inhibitor, in adrenocortical carcinoma (2020), Invest. New Drugs, 38, 1421-1429.
[Ohshiro 2018] Ohshiro, T.; Seki, R.; Fukuda, T.; Uchida, R.; Tomoda, H. Celludinones, new inhibitors of sterol O-acyltransferase, produced by Talaromyces cellulolyticus BF-0307 (2018), J. Antibiot., 71, 1000-1007 .
[Ayyagari 2020] Ayyagari, V.N.; Wang, X.; Diaz-Sylvester, P.L.; Groesch, K.; Brard, L. Assessment of acyl-CoA cholesterol acyltransferase (ACAT-1) role in ovarian cancer progression - An in vitro study (2020), PLoS ONE, 15, e0228024 .
[Ohshiro 2017] Ohshiro, T.; Kobayashi, K.; Ohba, M.; Matsuda, D.; Rudel, L.L.; Takahashi, T.; Doi, T.; Tomoda, H. Selective inhibition of sterolO-acyltransferase 1 isozyme by beauveriolide III in intact cells (2017), Sci. Rep., 7, 4163 .